Organism: Mus musculus
Source: CORUM 5.0

Subunits:
Neurod1
Nr4a1
Rbl1

Complex: Rb-NeuroD1-Ngfi-B complex